Pathway: lipoprotein biosynthesis (diacylglyceryl transfer)
Organism: Prochlorococcus marinus (strain MIT 9303)

Class: Protein modification

Member: Phosphatidylglycerol--prolipoprotein diacylglyceryl transferase, gene lgt (P9303_06631), UniProt A2C7F4, EC 2.5.1.145
  L-cysteinyl-[prolipoprotein] + a 1,2-diacyl-sn-glycero-3-phospho-(1'-sn-glycerol) = an S-1,2-diacyl-sn-glyceryl-L-cysteinyl-[prolipoprotein] + sn-glycerol 1-phosphate + H(+) [RHEA:56712]
  Location: Cell inner membrane; Multi-pass membrane protein
  Function: Catalyzes the transfer of the diacylglyceryl group from phosphatidylglycerol to the sulfhydryl group of the N-terminal cysteine of a prolipoprotein, the first step in the formation of mature lipoproteins.
  Evidence for the pathway: by sequence model
